SynGO synapse annotation of Rps18
GO-CAM causal activity model. Organism: Mus musculus.
Rationale: 14/5/2018 Pim rule: NAS_CPLX_1 rationale: Polyribosomes are present in dendritic spines (PMID:12165474, electron microscopy). RS18 is a generally accepted constituent of the ribosome. No functions of RS18 are known independent from the ribosomal complex. Inference to term 'ribosome (GO:0005840)' part_of 'postsynapse (GO:0098794)' is trivial. C_ref CC: PMID:12165474 (dendritic spine head) P_inf CC: SynGO ID #614 P_inf CC additional: - Bayes et al.(2012), PMID:23071613, TableS1, prep:psd - Takamori et al.(2006), PMID:17110340, TableS1, prep:sv - Collins et al.(2006), PMID:16635246, consensus, prep:psd - Distler et al.(2014), PMID:25211037, Table S1, prep:synapse Complex membership: RS18 protein is a fixed member of the 40S ribosomal subunit complex. - Shown in crystal structure (PMID:28138070, see Fig.1, name: us13) - GO annotations to 'structural constituent of ribosome' (ISO and IEA). Experimental description: Briefly adult mouse brains (2-16 months, 20 animals, 10 g wet weight) were homogenized ... p. 915

Annotated activities:
1. activity of Rps18 [author statement without traceable support: PMID 16452087]
   occurs in: ribosome (part of postsynapse) [PMID 16452087]

Gene products: Rps18